histidinol dehydrogenase
EC 1.1.1.23
Class: Oxidoreductases > Acting on the CH-OH group of donors > With NAD+ or NADP+ as acceptor
Systematic name: L-histidinol:NAD+ oxidoreductase
Also called: L-histidinol dehydrogenase

[Reaction]
  L-histidinol + 2 NAD+ + H2O = L-histidine + 2 NADH + 3 H+

[Reactions in KEGG]
  L-Histidinal + H2O + NAD+ <=> L-Histidine + NADH + H+ (R01163)
  L-Histidinol + NAD+ <=> L-Histidinal + NADH + H+ (R03012)
  L-Histidinol + 2 NAD+ + H2O <=> L-Histidine + 2 NADH + 2 H+ (R01158)

[Substrates]
  L-histidinol; NAD+; H2O

[Products]
  L-histidine; NADH; H+

[Pathways]
  Histidine metabolism (map00340)
  Metabolic pathways (map01100)
  Biosynthesis of secondary metabolites (map01110)

[Comment]
  Also oxidizes L-histidinal. The Neurospora enzyme also catalyses the reactions of EC 3.5.4.19 (phosphoribosyl-AMP cyclohydrolase) and EC 3.6.1.31 (phosphoribosyl-ATP diphosphatase).

[Orthologs]
  histidinol dehydrogenase (hisD, K00013): Arabidopsis HDH; E. coli hisD
  phosphoribosyl-ATP pyrophosphohydrolase / phosphoribosyl-AMP cyclohydrolase / histidinol dehydrogenase (HIS4, K14152): budding yeast HIS4

[History]
  EC 1.1.1.23 created 1961
